sodium sulfite
Bos taurus, Comparative Toxicogenomics Database, MeSH C025026

Interactions in context:
- NOS1 protein results in increased oxidation of sodium sulfite (PMID 20348042)
